Possible Homo sapiens genes, matched automatically to the figure's text: PGD, OFC1, ALOX15, ALOX12, TBXAS1, PTGES, ALOX5, LTA, LTB

Caption: Peripheral blood was collected in patients that displayed reduced joint disease (DMARD responders, Resp) and those that did not (DMARD non-responders; Non-Resp) 6 months after treatment initiation. Peripheral blood lipid mediator profiles were established using LC-MS/MS-based lipid mediator profiling. a, b OPLS-DA of lipid mediator profiles from Resp and Non-Resp. a Score plot, b Represents the loading plot with mediators displaying VIP score >1 highlighted in green or blue and correspond with either Resp or Non-Resp, respectively. c, d Pathway analysis for the differential expression of mediators from the c DHA and n-3 DPA and d EPA and AA bioactive metabolomes in Non-Resp when compared to Resp. Statistical differences between the normalised concentrations (expressed as the fold change) of the lipid mediators from the Non-Resp and Resp groups were determined using a two-sided t test followed by multiple comparison correction using Benjamini–Hochberg procedure. Up- or downregulated mediators are denoted with using upward and downward facing triangles, respectively, and on changes of the node’s size. Bolded mediators represent statistical differences between the two groups when adjusted p value <0.05. Results are representative of n = 27 for Resp and n = 17 for Non-Resp. Source data are provided as a Source data file.
Paper: Blood pro-resolving mediators are linked with synovial pathology and are predictive of DMARD responsiveness in rheumatoid arthritis. Esteban A. Gomez, et al. Nat Commun. 2020;11:5420. PMC7591509, F4
Pathway figure: Blood pro-resolving mediators are linked with synovial pathology and are predictive of DMARD responsiveness in rheumatoid arthritis
